MNXR101524: Monogalatcosyldiacylglycerol 16-carbon delta4-desaturase (18:2(9Z,12Z)/16:3(4Z,7Z,10Z))

Reaction: Monogalactosyldiacylglycerol (1-(9Z,12Z)-octadecadienoyl,2-(7Z,10Z)-hexadecadienoyl, 18:2(9Z,12Z)/16:2(7Z,10Z)) (MNXM145909) + an oxidized ferredoxin [iron-sulfur] cluster (MNXM178) + O2 (MNXM735438) + 4 NADPH (MNXM738702) = Monogalactosyldiacylglycerol (1-(9Z,12Z)-octadecadienoyl,2-(4Z,7Z,10Z)-hexadecatrienoyl, 18:2(9Z,12Z)/16:3(4Z,7Z,10Z)) (MNXM146290) + a reduced ferredoxin [iron-sulfur] cluster (MNXM169) + 4 NADP(+) (MNXM5) + 2 H2O (WATER)
Not balanced or not checked.
Compounds:
- Monogalactosyldiacylglycerol (1-(9Z,12Z)-octadecadienoyl,2-(7Z,10Z)-hexadecadienoyl, 18:2(9Z,12Z)/16:2(7Z,10Z)) (MNXM145909; biggM:mgdg1829Z12Z1627Z10Z)
- an oxidized ferredoxin [iron-sulfur] cluster (MNXM178; metacycM:Oxidized-ferredoxins), Fe2S2*8, charge 2, SMILES [*][*][Fe+3]1([*][*])[S-2][Fe+3]([*][*])([*][*])[S-2]1
- O2 (MNXM735438; chebi:15379), O2, charge 0, SMILES O=O
- NADPH (MNXM738702; chebi:57783), C21H26N7O17P3, charge -4, SMILES NC(=O)C1=CN([C@@H]2O[C@H](COP(=O)([O-])OP(=O)([O-])OC[C@H]3O[C@@H](N4C=NC5=C4N=CN=C5N)[C@H](OP(=O)([O-])[O-])[C@@H]3O)[C@@H](O)[C@H]2O)C=CC1
- Monogalactosyldiacylglycerol (1-(9Z,12Z)-octadecadienoyl,2-(4Z,7Z,10Z)-hexadecatrienoyl, 18:2(9Z,12Z)/16:3(4Z,7Z,10Z)) (MNXM146290; biggM:mgdg1829Z12Z1634Z7Z10Z)
- a reduced ferredoxin [iron-sulfur] cluster (MNXM169; metacycM:Reduced-ferredoxins), Fe2S2*8, charge 1, SMILES [*][*][Fe+2]1([*][*])[S-2][Fe+3]([*][*])([*][*])[S-2]1
- NADP(+) (MNXM5; chebi:58349), C21H25N7O17P3, charge -3, SMILES NC(=O)C1=CC=C[N+]([C@@H]2O[C@H](COP(=O)([O-])OP(=O)([O-])OC[C@H]3O[C@@H](N4C=NC5=C4N=CN=C5N)[C@H](OP(=O)([O-])[O-])[C@@H]3O)[C@@H](O)[C@H]2O)=C1
- H2O (WATER; mnx:WATER), H2O, charge 0, SMILES [H]O[H]

The same reaction in each source database:
- BiGG MGDGD4DS1829Z12Z1634Z7Z10Z (Monogalatcosyldiacylglycerol 16-carbon delta4-desaturase (18:2(9Z,12Z)/16:3(4Z,7Z,10Z))): Reduced ferredoxin + 2 H2O H2O + Monogalactosyldiacylglycerol (1-(9Z,12Z)-octadecadienoyl,2-(4Z,7Z,10Z)-hexadecatrienoyl, 18:2(9Z,12Z)/16:3(4Z,7Z,10Z)) + 4 Nicotinamide adenine dinucleotide phosphate = Oxidized ferredoxin + Monogalactosyldiacylglycerol (1-(9Z,12Z)-octadecadienoyl,2-(7Z,10Z)-hexadecadienoyl, 18:2(9Z,12Z)/16:2(7Z,10Z)) + 4 Nicotinamide adenine dinucleotide phosphate - reduced + O2 O2
- ModelSEED rxn34969 (monogalatcosyldiacylglycerol 16-carbon delta4-desaturase (18:2(9Z,12Z)/16:3(4Z,7Z,10Z)); R_MGDGD4DS1829Z12Z1634Z7Z10Z): 4 NADPH + O2 + Oxidizedferredoxin + Monogalactosyldiacylglycerol (1-(9Z,12Z)-octadecadienoyl,2-(7Z,10Z)-hexadecadienoyl, 18:2(9Z,12Z)/16:2(7Z,10Z)) = 2 H2O + 4 NADP + Reducedferredoxin + Monogalactosyldiacylglycerol (1-(9Z,12Z)-octadecadienoyl,2-(4Z,7Z,10Z)-hexadecatrienoyl, 18:2(9Z,12Z)/16:3(4Z,7Z,10Z))
